# FABP5
Organism: Homo sapiens

Complexes listed under this subunit:
- FABP5 x2 [PDB; PDB:4lkt, PDB:7fwi, PDB:7g04, PDB:5ur9, PDB:4azm, PDB:4azr]